Baloxavir marboxil Action Pathway (SMP0125986, PW127559)

Organism: Homo sapiens
Category: Metabolite Pathway / Drug Action

Description
Baloxavir marboxil is a polymerase acidic endonuclease inhibitor used to treat uncomplicated influenza A, B, and Avian. It is specifically a first-in-class cap-dependent endonuclease inhibitor. It is a prodrug of baloxavir with an improved absorption profile than its active metabolite due to the addition of a phenolic hydroxyl group to its structure. Influenza virus RNA polymerase is made up of three subunits: polymerase basic protein 1 (PB1), polymerase basic protein 2 (PB2), and polymerase acidic protein (PA). The PB2 subunit binds to the cap of host cellular pre-messenger RNA, which allows the polymerase acidic protein to cleave the capped pre-messenger RNA.This is the initial step of mRNA synthesis so viral mRNA transcription can occur. After administration, the prodrug baloxavir marboxil is almost completely hydrolyzed by esterases in the gastrointestinal lumen, intestinal epithelium, liver and blood to its active metabolite, baloxavir. Balaxovir selectively inhibits the polymerase acidic protein, which blocks the initiation of mRNA synthesis which prevents influenza virus proliferation.

Proteins
Multidrug resistance-associated protein 4 (ABCC4, O15439)

Compounds and other labels in the diagram
Calcium; Inhibition; Liver; Manganese; Protein; Rimantadine; Water

References
PMID 30184455, PMID 29623652, PMID 32601915, PMID 32020174, PMID 29126136, PMID 18300232, PMID 9661885, PMID 12105214